Organism: Rattus norvegicus
Source: CORUM 5.0

Subunits:
1. Atf2
2. Jun
3. Myc

Complex: Atf2-c-Jun-c-Myc complex